Scheme of the bacterial proto-cell with the simplified metabolic network growing on minimal medium
Self-reproduction and doubling time limits of different cellular subsystems. Kristo Abner, et al. NPJ Syst Biol Appl. 2023;9(NA):44. PMC10511633, F3

SSPCM-SRS-M is a simplified single-cell model of the abstract proto-cell growing on minimal medium. SSPCM-SRS-M includes all the main cell components required for self-reproduction—macromolecules (DNA, RNA, proteins, membrane lipids) and their monomers (nucleotides, amino acids, lipids). Localization of the components either in the cytoplasm or in the bilayer cell membrane is considered. An unspecified substrate is transported through the membrane by the membrane transporter and is converted to unspecified metabolic intermediates via a series of reactions of the central metabolic pathway PW1. Energy is synthesized by the electron transport chain (ETC) complex on the membrane. The unspecified metabolic intermediates are used to synthesize monomers—amino acids, nucleotides, and lipids—through four different biosynthetic pathways, PW2–PW5, consisting of sequentially arranged linear chains of reactions. Monomers and energy (ATP) are further utilized by polymerization processes (replication catalyzed by replisome complex, transcription catalyzed by RNA polymerase complex, translation catalyzed by ribosomes (consisting of rRNA and ribosomal protein complex (RPC)), and membrane lipid synthesis catalyzed by membrane lipid synthesis enzyme (LPE)). The stoichiometries of the energizing polymerization reactions are known.

Possible Homo sapiens genes, matched automatically to the figure's text: PPP2CA, RTCA, PEG3, ATP8A2, ERVK-9, ERVK-11, ERVK-19
